Relations of Homo sapiens PANK1 in HumanCyc, through Pathway Commons
These relations were computed from reaction records, so a cited paper may support only one of the underlying steps.

PANK1 catalyses a step that follows the step catalysed by VNN1 [PMID 10567687, 11491533, 17631502]; VNN2 [PMID 10567687, 11491533, 17631502]; VNN3P [PMID 10567687, 11491533, 17631502].